# FCGR2B
Type: protein
Organism: Homo sapiens
Identifier: P31994
Protein name: Low affinity immunoglobulin gamma Fc region receptor II-b

Curated causal relations that act on it:
- Immune complexes (stimulus) up-regulates the activity of FCGR2B (indirect).
  Evidence (PMID 25475856; Homo sapiens, macrophage): Low affinity-activating Fcgamma receptors (FcgammaRs) that bind immune complexes are controlled by a single inhibitory receptor, FcgammaRIIb (CD32b).
- LYN (Tyrosine-protein kinase Lyn) up-regulates the activity of FCGR2B by phosphorylation at Tyr292 (GAENTITySLLMHPD).
  Evidence (PMID 8756631; in vitro): Therefore, we conclude that FcgammaRIIb1 phosphorylation upon BCR-FcgammaR coligation is most likely due to BCR-associated Lyn
- MARCHF9 (E3 ubiquitin-protein ligase MARCHF9) destabilizes FCGR2B by ubiquitination.
  Evidence (PMID 19457934; Homo sapiens, B-lymphocyte cell line): MARCH9, a member of the RING-CH family of transmembrane E3 ubiquitin ligases, down-regulates CD4, major histocompatibility complex-I (MHC), and ICAM-1 in lymphoid cells. To identify novel MARCH9 substrates, we used high throughput flow cytometry and quantitative mass spectrometry by stable isotope labeling by amino acids in cell culture (SILAC) to determine the differential expression of plasma membrane proteins in a MARCH9-expressing B cell line. This combined approach identified 13 potential new MARCH9 targets.